Drug: Inclacumab (USAN/INN)
KEGG drug D10356

Properties
  Formula: C6452H9930N1730O2024S42
  Exact mass: 145373.5548
  Mol weight: 145463.06
  Type: Peptide Monoclonal antibody
  Sequence: (Heavy chain) EVQLVESGGG LVRPGGSLRL SCAASGFTFS NYDMHWVRQA TGKGLEWVSA ITAAGDIYYP GSVKGRFTIS RENAKNSLYL QMNSLRAGDT AVYYCARGRY SGSGSYYNDW FDPWGQGTLV TVSSASTKGP SVFPLAPCSR STSESTAALG CLVKDYFPEP VTVSWNSGAL TSGVHTFPAV LQSSGLYSLS SVVTVPSSSL GTKTYTCNVD HKPSNTKVDK RVESKYGPPC PPCPAPEFEG GPSVFLFPPK PKDTLMISRT PEVTCVVVDV SQEDPEVQFN WYVDGVEVHN AKTKPREEQF NSTYRVVSVL TVLHQDWLNG KEYKCKVSNK GLPSSIEKTI SKAKGQPREP QVYTLPPSQE EMTKNQVSLT CLVKGFYPSD IAVEWESNGQ PENNYKTTPP VLDSDGSFFL YSRLTVDKSR WQEGNVFSCS VMHEALHNHY TQKSLSLSLG K (Light chain) EIVLTQSPAT LSLSPGERAT LSCRASQSVS SYLAWYQQKP GQAPRLLIYD ASNRATGIPA RFSGSGSGTD FTLTISSLEP EDFAVYYCQQ RSNWPLTFGG GTKVEIKRTV AAPSVFIFPP SDEQLKSGTA SVVCLLNNFY PREAKVQWKV DNALQSGNSQ ESVTEQDSKD STYSLSSTLT LSKADYEKHK VYACEVTHQG LSSPVTKSFN RGEC (Disulfide bridge: H22-H95, H138-L214, H151-H207, H230-H'230, H233-H'233, H265-H325, H371-H429, H'22-H'95, H'138-L'214, H'151-H'207, H'265-H'325, H'371-H'429, L23-L88, L134-L194, L'23-L'88, L'134-L'194)

Efficacy
  Anti-inflammatory, Anti-ischemic, Anti-P-selectin antibody

Targets
  SELP (CD62P)

Classification
  Target-based classification of drugs > Cell surface molecules and ligands > Cell adhesion molecules: other families > Selectins > SELP (CD62P)

Comment
  Treatment of cardiovascular disease

Cross-references
  CAS: 1256258-86-2
  PubChem: 172232449
